Kinetic measurements of one enzymatic reaction
Agaricus bisporus: monophenol monooxygenase (EC 1.14.18.1).
  - forward direction; rate law Michaelis-Menten; pH 6.8, 25 °C; concentration(unknown compound) 3.8e-09 M, kcat 12.7 ± 0.6 s^-1, Vmax 4.833e-08 ± 1.667e-09 M s^-1, kcat/Km(Phenol) 1.8e+04 ± 2000 M^-1 s^-1, Km(Phenol) 0.0007 ± 4e-05 M

Reaction: O2 + Phenol <-> H2O + Catechol (SABIO-RK)
MetaNetX Reaction: MNXR130693